Automatic matches of the figure's words to Homo sapiens gene names (unchecked): PORCN, LRP5, LRP6, APC, CTNNB1

Caption: An illustration of the specific Wnt signaling pathway associated inhibitors that have been studied in preclinical and clinical trials for pediatric tumors. There are various inhibitors such as Porcupine (PORCN) (ETC-1922159, WNT974, RXC004, CGX1321) a membrane-bound O-acyl transferase required for palmitoylation of Wnt proteins; SHH002-hu1, a humanized antibody targeting FZD7 receptors; 9-ING-41, a small molecular inhibitor of GSK-3β; Tankyrase inhibitor (MSC2504877, XAV939); Niclosamide, FDA-approved salicyclamide derivative that targets the Wnt/β-catenin pathway; Pyrvinium, a quinoline-derived cyanine dye that inhibits Wnt signaling pathway
Paper: Wnt/β-Catenin Signaling Pathway in Pediatric Tumors: Implications for Diagnosis and Treatment. Sahar Choudhary, et al. Children (Basel). 2024 Jun;11(6). PMC11201634, F4
Pathway figure: An illustration of the specific Wnt signaling pathway associated inhibitors that have been studied in preclinical and clinical trials for pediatric tumors
